ARL16: innate immunity interactions
Curated in InnateDB. Organism: Homo sapiens.

AMPH interacts with ARL16 (physical association). two hybrid, PMID 25416956